A drug group

The drug group described above: Desoxycortone
KEGG drug group DG00507

[Members]
D07792  Desoxycortone (INN)
D03698  Desoxycorticosterone acetate (USP)
D03699  Desoxycorticosterone pivalate (USP)

[Comment]
ATC code: H02AA03
